DMD
Type: protein
Organism: Homo sapiens
Identifier: P11532
Protein name: Dystrophin

Curated causal relations that act on it:
1. ANK2 (Ankyrin-2) up-regulates the quantity of DMD by relocalization.
  Evidence (PMID 19109891; Mus musculus, skeletal muscle): We present evidence for an ankyrin-based mechanism for sarcolemmal localization of dystrophin and beta-DG. Ankyrin-B thus is an adaptor required for sarcolemmal localization of dystrophin, as well as dynactin-4.
2. ANK3 (Ankyrin-3) up-regulates the quantity of DMD by relocalization.
  Evidence (PMID 19109891; Mus musculus, skeletal muscle): We present evidence for an ankyrin-based mechanism for sarcolemmal localization of dystrophin and beta-DG. Ankyrin-B thus is an adaptor required for sarcolemmal localization of dystrophin, as well as dynactin-4.